MNXR154025: 4-methyl-3-hydroxy-hexanoyl-ACP hydro-lyase

Reaction: 4-methyl-3-hydroxy-hexanoyl-ACP = 4-methyl-trans-hex-2-enoyl-ACP + H2O
Not balanced or not checked.
Compounds:
- 4-methyl-3-hydroxy-hexanoyl-ACP (MNXM1091962; biggM:4m3hhexACP)
- 4-methyl-trans-hex-2-enoyl-ACP (MNXM1091966; biggM:4methex2eACP)
- H2O (WATER; mnx:WATER), H2O, charge 0, SMILES [H]O[H]

The same reaction in each source database:
- BiGG 4ISOHELS (4-methyl-3-hydroxy-hexanoyl-ACP hydro-lyase): H2O H2O + 4-methyl-trans-hex-2-enoyl-ACP = 4-methyl-3-hydroxy-hexanoyl-ACP
